Possible Homo sapiens genes, matched automatically to the figure's text: SMAD1, SMAD5, MTOR, SMAD4, HES1, IDS
Possible Mus musculus genes, matched automatically to the figure's text: Smad1, Smad5, Mtor, Smad4, Hif1a, Hes1, Ids

Caption: Negative role of AMPK in angiogenesis. Under pathological conditions, AMPK can attenuate angiogenesis by inhibition of mTOR and TGF-β/BMP signaling.
Paper: Dual Roles of the AMP-Activated Protein Kinase Pathway in Angiogenesis. Yuanjun Li, et al. Cells. 2019 Jul;8(7):752. PMC6678403, F3
Pathway figure: Negative role of AMPK in angiogenesis
